SynGO synapse annotation of Aak1
GO-CAM causal activity model. Organism: Rattus norvegicus.
Rationale: "infusing an Aak1-specific inhibitor, LP-935509 (32), directly into the calyx of Held presynaptic terminals in brainstem slices of rats at postnatal day (P) 13 to 15". "Consistently, at the calyx of Held loaded with LP-935509, EPSCs underwent stronger STD during a 100-Hz train compared to controls (0.3 s, P < 0.05, n = 7) (SI Appendix, Fig. S6C). Cumulative histograms of EPSC amplitudes provided the pool size of readily releasable SVs and release probability, indicating that .... Aak1 inhibitor (SI Appendix, Fig. S6C) reduced the pool size without affecting the release probability. Furthermore, the recovery from STD was prolonged, both at the Ca2+-dependent fast component (33) and Ca2+-independent slow component at the calyx of Held (Fig. 5F). These results together suggest that Aak1 normally facilitates SV recycling, thereby maintaining the releasable SV pool". "To further investigate whether Aak1 is involved in exo-endocytosis of SVs, we performed ..... capacitance measurements at the calyceal terminal (Fig. 5H)". "... in capacitance measurements, LP-935509 (1 or 10 μM) significantly prolonged the endocytic capacitance change. Capacitance measurements did not indicate a significant reduction of exocytosis.. Experimental description: from the results, "into the calyx of Held presynaptic terminals in brainstem slices of rats at postnatal day (P) 13 to 15".

Annotated activities:
1. activity of Aak1 [electrophysiology assay, pharmacological assay: PMID 33376223]
   part of: presynaptic endocytosis (occurs in calyx of Held) [PMID 33376223]

Gene products: Aak1